Reaction: mTOR_Raptor + PRAS40 <-> mTOR_Raptor_PRAS40 (SABIO-RK)

Homo sapiens: enzyme, MTOR (P42345), RPTOR (Q8N122), MTOR (P42345), RPTOR (Q8N122), AKT1S1 (Q96B36), AKT1S1 (Q96B36). Source: Quantification of the effect of amino acids on an integrated mTOR and insulin signaling pathway (PMID 19756306).
  mTOR_Raptor + PRAS40 => mTOR_Raptor_PRAS40